Ortholog: DDB1- and CUL4-associated factor 1
KEGG ortholog K11789
Symbol: DCAF1, VPRBP
EC: 2.7.11.1

Pathways:
- Human immunodeficiency virus 1 infection (map05170)

Functional classification:
- KEGG Orthology (KO) > Brite Hierarchies > Protein families: metabolism > Protein kinases
- KEGG Orthology (KO) > Brite Hierarchies > Protein families: genetic information processing > Ubiquitin system
- Enzymes > 2. Transferases > 2.7  Transferring phosphorus-containing groups > 2.7.11  Protein-serine/threonine kinases > 2.7.11.1  non-specific serine/threonine protein kinase
- Protein kinases > Serine/threonine kinases: Other > Other
- Ubiquitin system > Ubiquitin ligases (E3) > Multi subunit type E3 > Cul4 complex > Target recognizing subunit (DCAF)

Genes in model organisms:
- Homo sapiens (human): DCAF1
- Mus musculus (house mouse): Dcaf1
- Drosophila melanogaster (fruit fly): mahj
- Caenorhabditis elegans (nematode): dcaf-1
- Arabidopsis thaliana (thale cress): DCAF1
- Rattus norvegicus (rat): Dcaf1
- Danio rerio (zebrafish): dcaf1
- Oryza sativa japonica (Japanese rice): 107280668

Cross-references:
- GO: 1990244

References:
- Zhang Y et al. Arabidopsis DDB1-CUL4 ASSOCIATED FACTOR1 forms a nuclear E3 ubiquitin ligase with DDB1 and CUL4 that is involved in multiple plant developmental processes. Plant Cell 20:1437-55 (2008) doi:10.1105/tpc.108.058891
- Zhang S et al. Cytoplasmic retention of HIV-1 regulatory protein Vpr by protein-protein interaction with a novel human cytoplasmic protein VprBP. Gene 263:131-40 (2001) doi:10.1016/S0378-1119(00)00583-7
